MNXR183200: reaction in the MetaNetX namespace

Reaction: thiamine diphosphate + [Dihydrolipoyllysine-residue (2-methylpropanoyl)transferase] S-(3-methylbutanoyl)dihydrolipoyllysine = 3-Methyl-1-hydroxybutyl-ThPP + Enzyme N6-(lipoyl)lysine
Not balanced or not checked.
Compounds:
- thiamine diphosphate (MNXM256; chebi:58937), C12H16N4O7P2S, charge -2, SMILES CC1=NC(N)=C(C[N+]2=CSC(CCOP(=O)([O-])OP(=O)([O-])[O-])=C2C)C=N1
- [Dihydrolipoyllysine-residue (2-methylpropanoyl)transferase] S-(3-methylbutanoyl)dihydrolipoyllysine (MNXM730790; chebi:80221), C13H24NO2S2*, charge 0, SMILES [*]NC(=O)CCCCC(S)CCSC(=O)CC(C)C
- 3-Methyl-1-hydroxybutyl-ThPP (MNXM739428; chebi:80220), C17H29N4O8P2S, charge 1, SMILES CC1=NC(N)=C(C[N+]2=C(C(O)CC(C)C)SC(CCOP(=O)(O)OP(=O)(O)O)=C2C)C=N1
- Enzyme N6-(lipoyl)lysine (MNXM741255; seedM:cpd19171), C8H14NOS2*, charge 0, SMILES [*]NC(=O)CCCCC1CCSS1

The same reaction in each source database:
- ModelSEED rxn39827: 3-Methyl-1-hydroxybutyl-TPP + Enzyme N6-(lipoyl)lysine = TPP + S-(3-Methylbutanoyl)-dihydrolipoamide-E
